Pathway: pyridoxine 5'-phosphate biosynthesis
Organism: Mycobacterium avium (strain 104)

Class: Cofactor biosynthesis

Sub-pathway: pyridoxine 5'-phosphate from D-erythrose 4-phosphate
Step 3 of 5: Putative phosphoserine aminotransferase, gene serC (MAV_1012), UniProt A0QBI3, EC 2.6.1.52
  O-phospho-L-serine + 2-oxoglutarate = 3-phosphooxypyruvate + L-glutamate [RHEA:14329]
  4-(phosphooxy)-L-threonine + 2-oxoglutarate = (R)-3-hydroxy-2-oxo-4-phosphooxybutanoate + L-glutamate [RHEA:16573]
  Cofactors: pyridoxal 5'-phosphate
  Location: Cytoplasm
  Evidence for the pathway: by sequence model
